Organism: Arabidopsis thaliana
Source: AGRIS AtRegNet

Activated targets (11):
- ABI2 (AT5G57050), Protein phosphatase 2C family protein: direct, PMID 26974851
- ACS8 (AT4G37770), 1-amino-cyclopropane-1-carboxylate synthase 8: direct, PMID 26974851
- EDS16 (AT1G74710), ADC synthase superfamily protein: direct, PMID 26974851
- CTR1 (AT5G03730), Protein kinase superfamily protein: direct, PMID 26974851
- CCD7 (AT2G44990), carotenoid cleavage dioxygenase 7: direct, PMID 26974851
- CCD8 (AT4G32810), carotenoid cleavage dioxygenase 8: direct, PMID 26974851
- NCED3 (AT3G14440), nine-cis-epoxycarotenoid dioxygenase 3: direct, PMID 26974851
- NCED9 (AT1G78390), nine-cis-epoxycarotenoid dioxygenase 9: direct, PMID 26974851
- PYL5 (AT5G05440), Polyketide cyclase/dehydrase and lipid transport superfamily protein: direct, PMID 26974851
- PYL7 (AT4G01026), PYR1-like 7: direct, PMID 26974851
- PYL13 (AT4G18620), PYR1-like 13: direct, PMID 26974851

Targets with no stated sign (1):
- AT4G28370, RING/U-box superfamily protein: direct, Taylor-Teeples et al. 2014, PMID 25533953

Regulon: ORA47 regulon
Regulator gene: AT1G74930, Integrase-type DNA-binding superfamily protein
